A compound

Properties:
  Formula: C20H34NO15R

Reactions:
  GDP-L-fucose + 1,3-beta-D-Galactosyl-N-acetyl-D-glucosaminyl-R <=> GDP + this compound (R04553, EC 2.4.1.65)

This compound is 1,3-beta-D-Galactosyl-(alpha-1,4-L-fucosyl)-N-acetyl-D-glucosaminyl-R.
KEGG compound C04850
Also called: beta-D-Galactosyl-(1->3)-[alpha-L-fucosyl-(1->4)]-N-acetyl-beta-D-glucosaminyl-R

Comment:
  Generic compound in reaction hierarchy

Cross-references:
  PubChem: 7407
  ChEBI: 18914
